Glycosphingolipid biosynthesis-ganglio series in Haemonchus contortus
Subsystem of Haecon_GEMv05, a genome-scale metabolic model of Haemonchus contortus. It holds 4 reactions and 4 genes.

1. MAR00819, EC 3.2.1.23
   GA1 + H2O → GA2 + galactose  (cytosol)
   Genes: V3C99_008085 and V3C99_017083

2. MAR00821, EC 3.2.1.52
   GA2 + H2O → LacCer pool + N-acetylgalactosamine  (cytosol)
   Genes: V3C99_014236 or V3C99_014237

3. MAR00830, EC 3.2.1.23
   GM1 + H2O → galactose + GM2  (cytosol)
   Genes: V3C99_008085 and V3C99_017083

4. MAR00828, EC 3.2.1.52
   GM2 + H2O → GM3 + N-acetylgalactosamine  (cytosol)
   Genes: V3C99_014236 or V3C99_014237

Genes: V3C99_008085, V3C99_017083, V3C99_014236, V3C99_014237